Organism: Homo sapiens
Source: CORUM
Purification: affinity chromatography technology
Reference: PMID 12477717

Subunits (3):
- ITGA2B (integrin subunit alpha 2b): Integrin alpha-IIb
- ITGB3 (integrin subunit beta 3): Integrin beta-3
- ICAM4 (intercellular adhesion molecule 4 (Landsteiner-Wiener blood group)): Intercellular adhesion molecule 4

Complex: ITGA2B-ITGB3-ICAM4 complex
Functions: cell adhesion
